Regulated entity: tRNA(Glu)
Type: small molecule
Organism: Homo sapiens
Identifier: CHEBI:29175

Curated causal relations that act on it:
- Nucleolar ribonuclease P complex (complex: RPP25, RPP40, POP7, RPP14, POP4, RPP38, RPP30, RPP21, POP1, POP5) up-regulates the quantity of tRNA(Glu) (small molecule) by chemical modification.
  Evidence (PMID 30454648; Homo sapiens): Ribonuclease (RNase) P is a ubiquitous ribozyme that cleaves the 5' leader from precursor tRNAs. Here, we report cryo-electron microscopy structures of the human nuclear RNase P alone and in complex with tRNAVal. Human RNase P is a large ribonucleoprotein complex that contains 10 protein components and one catalytic RNA.
- RNA Polymerase III (complex: POLR3A, POLR1C, POLR3G, CRCP, POLR3D, POLR1D, POLR2E, POLR2H, POLR2K, POLR2F, POLR2L, POLR3C, POLR3F, POLR3E, POLR3B, POLR3K, POLR3H) up-regulates the quantity of tRNA(Glu) (small molecule) by chemical modification.
  Evidence (PMID 27911719; Homo sapiens): RNAPIII is specialized for transcription of short, abundant nonprotein-coding RNA transcripts. In addition to all tRNAs, RNAPIII transcribes the 5S rRNA and other essential RNAs, including the U6 small nuclear RNA (snRNA), the snR52 small nucleolar RNA and the RNA components of the signal recognition particle (SRP1) and RNase P (RPR1)
- Multiaminoacyl-tRNA synthetase (complex: EEF1E1, EPRS1, DARS1, IARS1, QARS1, RARS1, MARS1, AIMP1, AIMP2, KARS1, LARS1) down-regulates the quantity of tRNA(Glu) (small molecule) by chemical modification.
  Evidence (PMID 28271488; Homo sapiens): Aminoacyl-tRNA synthetases (AARSs) are essential enzymes that specifically aminoacylate one tRNA molecule by the cognate amino acid. In mammals, nine synthetases, those specific for amino acids Arg, Asp, Gln, Glu, Ile, Leu, Lys, Met and Pro, associate into a multi-aminoacyl-tRNA synthetase complex, an association which is believed to play a key role in the cellular organization of translation, but also in the regulation of the translational and nontranslational functions of these enzymes.